Phospholipid Metabolism in Salmonella enterica subsp. enterica serovar Typhimurium str. LT2
Subsystem of OptFlux repository model iRR1083, a genome-scale metabolic model of Salmonella enterica subsp. enterica serovar Typhimurium str. LT2. It holds 14 reactions and 14 genes.

reaction | equation | compartment | EC | gene rule | PMID
PASYN_ST4: Phosphatidic acid synthase Salmonella | sn Glycerol 3 phosphate + 0.08 Hexadecenoyl ACP n C161ACP + 0.26 Myristoyl ACP n C140ACP + 0.04 Octadecanoyl ACP n C180ACP + 0.12 Octadecatetraenoyl ACP n C184ACP + 0.06 Octadecynoyl ACP n C182ACP + 0.06 Octadecenoyl ACP n C181ACP + 1.38 Palmitoyl ACP n C160ACP → 2 acyl carrier protein + 0.02 Phosphatidate S typhimurium | cytosol | - | plsB [STM4235] and plsC [STM3173] | -
DASYN2_ST: CDP Diacylglycerol synthetase S typhimurium | CTP + H + 0.02 Phosphatidate S typhimurium ⇌ 0.02 CDP diacylglycerol S typhimurium + Diphosphate | cytosol | - | cdsA [STM0222] | -
CDAPPA2_ST: CDP Diacylglycerol pyrophostatase S typhimurium | 0.02 CDP diacylglycerol S typhimurium + H2O → CMP + 2 H + 0.02 Phosphatidate S typhimurium | cytosol | - | ushB [STM4064] | -
PAPA2_ST: Phosphatidate phosphatase S typhimurium | H2O + 0.02 Phosphatidate S typhimurium → 0.02 1 2 diacylglycerol S typhimurium + Phosphate | cytosol | - | - | -
DAGK2_ST: Diacylglycerol kinase S typhimurium | 0.02 1 2 diacylglycerol S typhimurium + ATP → ADP + H + 0.02 Phosphatidate S typhimurium | cytosol | - | dgkA [STM4236] | -
PGSA2_ST: Phosphatidylglycerol synthase S typhimurium | 0.02 CDP diacylglycerol S typhimurium + sn Glycerol 3 phosphate ⇌ CMP + H + 0.02 Phosphatidylglycerophosphate S typhimurium | cytosol | - | pgsA [STM1945] | -
PGPP2_ST: Phosphatidylglycerol phosphate phosphatase Ecoli | H2O + 0.02 Phosphatidylglycerophosphate S typhimurium → 0.02 Phosphatidylglycerol S typhimurium + Phosphate | cytosol | 3.1.3.27 | pgpA [STM0420] or pgpB [STM1710] | -
CLPNS2_ST: Cardiolipin Synthase S typhimurium | 0.04 Phosphatidylglycerol S typhimurium ⇌ 0.02 Cardiolipin S typhimurium + Glycerol | cytosol | - | ybhO [STM0812] or cls [STM1739] | -
PLIPA1_ST2: Phospholipase A phosphatidylglycerol | H2O + 0.02 Phosphatidylglycerol S typhimurium → 0.02 acyl glycerolphosphoglycerol S typhimurium + H + 0.69 hexadecanoate n C160 + 0.04 hexadecenoate n C161 + 0.02 octadecanoate n C180 + 0.03 octadecenoate n C181 + 0.06 Octadecatetraenoic acid n C184 + 0.03 octadecdienoate n C182 + 0.13 tetradecanoate C140 | cytosol | - | pldA [STM3957] | -
LPLIPA1_ST2: Lysophospholipase L acyl glycerophosphoglycerol | 0.02 acyl glycerolphosphoglycerol S typhimurium + H2O → Glycerophosphoglycerol + H + 0.69 hexadecanoate n C160 + 0.04 hexadecenoate n C161 + 0.02 octadecanoate n C180 + 0.03 octadecenoate n C181 + 0.06 Octadecatetraenoic acid n C184 + 0.03 octadecdienoate n C182 + 0.13 tetradecanoate C140 | cytosol | - | pldB [STM3961] | -
PSSA2_ST: Phosphatidylserine syntase S typhimurium | 0.02 CDP diacylglycerol S typhimurium + L Serine ⇌ CMP + H + 0.02 Phosphatidylserine S typhimurium | cytosol | - | pssA [STM2652] | -
PSD2_ST: Phosphatidylserine decarboxylase S typhimurium | H + 0.02 Phosphatidylserine S typhimurium → CO2 + 0.02 Phosphatidylethanolamine S typhimurium | cytosol | - | psd [STM4348] | -
PLIPA2_ST2: Phospholipase A phosphatidylethanolamine | H2O + 0.02 Phosphatidylethanolamine S typhimurium → 0.02 acyl glycerophosphoethanolamine S typhimurium + H + 0.69 hexadecanoate n C160 + 0.04 hexadecenoate n C161 + 0.02 octadecanoate n C180 + 0.03 octadecenoate n C181 + 0.06 Octadecatetraenoic acid n C184 + 0.03 octadecdienoate n C182 + 0.13 tetradecanoate C140 | cytosol | - | pldA [STM3957] | -
LPLIPA2_ST2: Lysophospholipase L acyl glycerophosphoethanolamine | 0.02 acyl glycerophosphoethanolamine S typhimurium + H2O → sn Glycero 3 phosphoethanolamine + H + 0.69 hexadecanoate n C160 + 0.04 hexadecenoate n C161 + 0.02 octadecanoate n C180 + 0.03 octadecenoate n C181 + 0.06 Octadecatetraenoic acid n C184 + 0.03 octadecdienoate n C182 + 0.13 tetradecanoate C140 | cytosol | - | pldB [STM3961] | -